Nigerose (cpd01074) in ModelSEED biochemistry

formula C12H22O11, charge 0, mass 342.0; SMILES OC[C@H]1O[C@H](O[C@H]2[C@H](O)[C@@H](CO)OC(O)[C@@H]2O)[C@H](O)[C@@H](O)[C@@H]1O; InChIKey QIGJYVCQYDKYDW-NSYYTRPSSA-N

Synonyms: 3-O-alpha-D-Glucopyranosyl-D-glucose; 3-O-alpha-D-glucopyranosyl-D-glucopyranose; Sakebiose; alpha-1,3-glucose disaccharide; alpha-D-Glup-(1->3)-D-Glu; alpha-D-Glup-(1->3)-D-Glup; alpha-D-glucopyranosyl-(1->3)-D-glucopyranose; sakebiose

KEGG C01518, G00634; MetaCyc 3-BETA-D-GLUCOSYLGLUCOSE; ChEBI 7570

Formed in:
- Nigerans <=> Nigerose + 4-alpha-D-nigerosylglucose (rxn17980, EC 3.2.1.61)
- H2O + Nigerans <=> Nigerose + 4-alpha-D-nigerosylglucose (rxn41200, EC 3.2.1.61)
Consumed in:
- Phosphate + Nigerose <=> D-Glucose + beta-D-Glucose 1-phosphate (rxn16781, EC 2.4.1.279)
- Phosphate + Nigerose <=> beta-D-Glucose + beta-D-Glucose 1-phosphate (rxn16782, EC 2.4.1.279)
- Phosphate + Nigerose <=> beta-D-Glucose 1-phosphate + alpha-D-Glucose (rxn16783, EC 2.4.1.279)
- Phosphate + Nigerose <=> beta-D-Glucose 1-phosphate + D-Glucose (rxn23275, EC 2.4.1.279)
- H2O + Nigerose <=> 2 alpha-D-Glucose (rxn26332, EC 3.2.1.-)
- H2O + Nigerose => 2 D-Glucose (rxn47070)
- H2O + Nigerose => D-Glucose + alpha-D-Glucose (rxn56602)